Reaction: (9Z,12Z,15Z)-octadecatrienoyl-CoA + 2 Ferricytochrome b5 + 2 H2O = 2 Ferrocytochrome b5 + O2 + (9Z,12Z)-octadecadienoyl-CoA
Not balanced or not checked.

The same reaction in each source database:
- KEGG: Linoleoyl-CoA + 2 Ferrocytochrome b5 + Oxygen + 2 H+ <=> (9Z,12Z,15Z)-Octadecatrienoyl-CoA + 2 Ferricytochrome b5 + 2 H2O

Names: linoleoyl-CoA,ferrocytochrome-b5:oxygen oxidoreductase (15,16 cis-dehydrogenating)
EC numbers: 1.14.19.-
Source identifiers: KEGG R12205
MetaNetX MNXR163710
